Met: innate immunity interactions
Curated in InnateDB. Organism: Mus musculus.

- Complex of 3 interactors (physical association). anti bait coimmunoprecipitation, neocortex, PMID 27595133
- Met interacts with Ctnnb1 (physical association). anti bait coimmunoprecipitation, neocortex, PMID 27595133
- Met interacts with Syn1 (physical association). anti bait coimmunoprecipitation, neocortex, PMID 27595133